Olfr1342 (MGI:MGI:3031176)
Organism: Mus musculus
Type: Gene Ontology causal activity model

Annotated activities:
- Or13p4 acts causally upstream of or within sensory perception of smell [PMID 14611657]
- Or13p4 acts causally upstream of or within G protein-coupled receptor signaling pathway [PMID 14611657]
- Or13p4 has olfactory receptor activity [PMID 14611657]
Other statements:
- Or13p4 (located in membrane) [PMID 14611657]